Pathway: D-xylose degradation
Organism: Paenarthrobacter nicotinovorans (Arthrobacter nicotinovorans)

Class: Carbohydrate metabolism

Member: Aldehyde dehydrogenase, gene aldh, UniProt Q8GAK7, EC 1.2.1.3, 1.2.1.4
  an aldehyde + NAD(+) + H2O = a carboxylate + NADH + 2 H(+) [RHEA:16185] PMID:23063486
  an aldehyde + NADP(+) + H2O = a carboxylate + NADPH + 2 H(+) [RHEA:11888] PMID:23063486
  Evidence for the pathway: experimental (PMID:23063486)
Member: D-xylose dehydrogenase, gene xdh, UniProt Q8GAK6, EC 1.1.1.179
  D-xylose + NADP(+) = D-xylono-1,5-lactone + NADPH + H(+) [RHEA:22000] PMID:23063486
  D-xylose + NAD(+) = D-xylono-1,5-lactone + NADH + H(+) [RHEA:13861] PMID:23063486
  Cofactors: Zn(2+)
  Evidence for the pathway: experimental (PMID:23063486)
Regulator: Probable D-xylose utilization operon transcriptional repressor, gene gntR, UniProt Q8GAL4
  Function: Transcriptional regulator involved in the regulation of the entire oxidative D-xylose degradation pathway via repression of the corresponding genes.
  Evidence for the pathway: experimental (PMID:23063486)
